D-Glucosylsphingosine
KEGG compound C03108

Properties:
* Formula: C24H47NO7
* Exact mass: 461.3353
* Mol weight: 461.63

Reactions:
* D-Glucosylsphingosine + H2O <=> D-Glucose + Sphingosine (R13178, EC 3.2.1.45)

Pathways:
* Sphingolipid metabolism (map00600)

Cross-references:
* PubChem: 6004
* ChEBI: 185325 4177 71981
* NIKKAJI: J675.987D
